Urea (part 1 of 2)
Rattus norvegicus, Comparative Toxicogenomics Database, MeSH D014508

Urea affects the expression of mRNA:
- Nefh (PMID 22954530)

Interactions in context:
- AQP7 protein results in increased transport of Urea (PMID 9252401)
- AQP7 protein results in increased uptake of Urea (PMID 19585522)
- AQP9 protein results in increased transport of Urea (PMID 10205677, 29566083)
- AVP protein results in increased transport of Urea (PMID 7611462)
- Mercury Compounds inhibits the reaction [SLC14A1 protein results in increased transport of Urea] (PMID 8982255)
- Phloretin inhibits the reaction [SLC14A1 protein results in increased transport of Urea] (PMID 8982255)
- SLC14A1 protein results in increased transport of Urea (PMID 8982255)
- Phloretin inhibits the reaction [SLC14A2 protein results in increased transport of Urea] (PMID 11181411)
- SLC14A2 protein results in increased transport of Urea (PMID 11181411)
- Thiourea analog inhibits the reaction [SLC14A2 protein results in increased transport of Urea] (PMID 11181411)

Effects on cell and tissue processes:
- [Genistein affects amide metabolic process] which results in decreased abundance of Urea, in Plasma (PMID 39954026)
- [Resveratrol results in decreased cellular response to ionizing radiation] which results in decreased abundance of Urea, in Serum (PMID 36458495)
- Inositol inhibits the reaction [[Streptozocin affects glomerular filtration] which results in decreased abundance of Urea], in Urine (PMID 35243728)
- [Streptozocin affects glomerular filtration] which results in decreased abundance of Urea, in Urine (PMID 35243728)
- [fipronil results in increased L-alanine oxidation to D-lactate and ammonia] which results in decreased abundance of Urea, in Liver (PMID 25943759)
- [Gentamicins results in increased negative regulation of glomerular filtration] which results in increased abundance of Urea, in Blood (PMID 20063365)
- Trimetazidine inhibits the reaction [[Gentamicins results in increased negative regulation of glomerular filtration] which results in increased abundance of Urea], in Blood (PMID 20063365)
- [perfluorooctanoic acid results in increased negative regulation of urea catabolic process] which results in increased abundance of Urea, in Blood, Serum (PMID 38123106)
- [Celecoxib results in increased regulation of blood pressure] which results in increased abundance of Urea, in Cardiovascular System (PMID 10742298)
- [2,2'-dithienyl diselenide results in decreased urate metabolic process] which results in increased abundance of Urea, in Blood (PMID 22180340)
- [3-(3,5-dichlorophenyl)-2,4-thiazolidinedione analog results in decreased urate metabolic process] which results in increased abundance of Urea, in Blood (PMID 21337588)
- [4-cresol sulfate results in decreased urate metabolic process] which results in increased abundance of Urea, in Serum (PMID 23325087)
- Acetylcysteine inhibits the reaction [[Fenitrothion results in decreased urate metabolic process] which results in increased abundance of Urea], in Serum (PMID 30639957)
- [Acrylamide results in decreased urate metabolic process] which results in increased abundance of Urea, in Plasma (PMID 29913234)
- [Arsenic results in decreased urate metabolic process] which results in increased abundance of Urea, in Plasma (PMID 24348802)
- [Arsenic Trioxide results in decreased urate metabolic process] which results in increased abundance of Urea, in Plasma (PMID 30368975)
- bisphenol A diglycidyl ether inhibits the reaction [estradiol 3-benzoate inhibits the reaction [[[Oxygen deficiency co-treated with Blood Glucose deficiency] results in decreased urate metabolic process] which results in increased abundance of Urea]], in Serum (PMID 27363640)
- boric acid inhibits the reaction [[Acrylamide results in decreased urate metabolic process] which results in increased abundance of Urea], in Plasma (PMID 29913234)
- boric acid inhibits the reaction [[Arsenic Trioxide results in decreased urate metabolic process] which results in increased abundance of Urea], in Plasma (PMID 30368975)
- [Cadmium Chloride results in decreased urate metabolic process] which results in increased abundance of Urea, in Serum (PMID 35122928)
- [Cadmium Chloride results in increased urate metabolic process] which results in increased abundance of Urea, in Blood (PMID 29286200)
- caffeic acid inhibits the reaction [[Valproic Acid results in decreased urate metabolic process] which results in increased abundance of Urea], in Serum (PMID 29968957)
- [Cantharidin results in decreased urate metabolic process] which results in increased abundance of Urea, in Blood (PMID 35398186)
- [Cisplatin results in decreased urate metabolic process] which results in increased abundance of Urea, in Serum (PMID 28902463, 31926187, 32777238)
- [Cisplatin results in decreased urate metabolic process] which results in increased abundance of Urea, in Plasma (PMID 28414026, 30682439)
- [Cisplatin results in decreased urate metabolic process] which results in increased abundance of Urea, in Blood (PMID 30291731)
- [Copper Sulfate results in decreased urate metabolic process] which results in decreased abundance of Urea, in Blood (PMID 32027963)
- [Copper Sulfate results in decreased urate metabolic process] which results in increased abundance of Urea, in Serum (PMID 30431687)
- Curcumin analog inhibits the reaction [[Copper Sulfate results in decreased urate metabolic process] which results in increased abundance of Urea], in Serum (PMID 30431687)
- [Dicamba results in decreased urate metabolic process] which results in increased abundance of Urea, in Serum (PMID 25863332)
- [Dietary Fats results in decreased urate metabolic process] which results in increased abundance of Urea, in Plasma (PMID 27551045)
- [[Diethylnitrosamine co-treated with ferric nitrilotriacetate] results in decreased urate metabolic process] which results in increased abundance of Urea, in Serum (PMID 30098279)
- [Diflubenzuron results in decreased urate metabolic process] which results in increased abundance of Urea, in Serum (PMID 25266294)
- [Doxorubicin results in decreased urate metabolic process] which results in decreased abundance of Urea, in Plasma (PMID 30682439)
- [Doxorubicin results in decreased urate metabolic process] which results in increased abundance of Urea, in Serum (PMID 31376360, 34015281)
- [endotoxin, Escherichia coli results in decreased urate metabolic process] which results in increased abundance of Urea, in Plasma (PMID 12006805)
- estradiol 3-benzoate inhibits the reaction [[[Oxygen deficiency co-treated with Blood Glucose deficiency] results in decreased urate metabolic process] which results in increased abundance of Urea], in Serum (PMID 27363640)
- [Fenitrothion results in decreased urate metabolic process] which results in increased abundance of Urea, in Serum (PMID 30639957)
- formononetin inhibits the reaction [[Cisplatin results in decreased urate metabolic process] which results in increased abundance of Urea], in Plasma (PMID 28414026)
- [Fructose results in decreased urate metabolic process] which results in increased abundance of Urea, in Plasma (PMID 31233715)
- [Gentamicins results in decreased urate metabolic process] which results in increased abundance of Urea, in Plasma (PMID 30682439)
- Glutamine inhibits the reaction [[Fructose results in decreased urate metabolic process] which results in increased abundance of Urea], in Plasma (PMID 31233715)
- Grape Seed Extract inhibits the reaction [[Arsenic results in decreased urate metabolic process] which results in increased abundance of Urea], in Plasma (PMID 24348802)
- Hesperidin inhibits the reaction [[[Diethylnitrosamine co-treated with ferric nitrilotriacetate] results in decreased urate metabolic process] which results in increased abundance of Urea], in Serum (PMID 30098279)
- [lipopolysaccharide, E coli O55-B5 results in decreased urate metabolic process] which results in increased abundance of Urea, in Serum (PMID 30606963)
- Metformin inhibits the reaction [[Dietary Fats results in decreased urate metabolic process] which results in increased abundance of Urea], in Plasma (PMID 27551045)
- montelukast inhibits the reaction [[Cisplatin results in decreased urate metabolic process] which results in increased abundance of Urea], in Serum (PMID 28902463)
- Nicorandil inhibits the reaction [[Doxorubicin results in decreased urate metabolic process] which results in increased abundance of Urea], in Serum (PMID 31376360)
- N-(oxo-5,6-dihydrophenanthridin-2-yl)-N,N-dimethylacetamide hydrochloride inhibits the reaction [[endotoxin, Escherichia coli results in decreased urate metabolic process] which results in increased abundance of Urea], in Plasma (PMID 12006805)
- N-(oxo-5,6-dihydrophenanthridin-2-yl)-N,N-dimethylacetamide hydrochloride inhibits the reaction [[Potassium Dichromate results in decreased urate metabolic process] which results in increased abundance of Urea], in Serum (PMID 18331393)
- [[Oxygen deficiency co-treated with Blood Glucose deficiency] results in decreased urate metabolic process] which results in increased abundance of Urea, in Serum (PMID 25214260, 27363640)
- Pentoxifylline inhibits the reaction [[Cisplatin results in decreased urate metabolic process] which results in increased abundance of Urea], in Serum (PMID 32777238)
- pifithrin inhibits the reaction [[Cisplatin results in decreased urate metabolic process] which results in increased abundance of Urea], in Plasma (PMID 28414026)
- [Potassium Dichromate results in decreased urate metabolic process] which results in increased abundance of Urea, in Serum (PMID 18331393)
- [Puromycin results in decreased urate metabolic process] which results in increased abundance of Urea, in Plasma (PMID 30682439)
- [pyrene results in decreased urate metabolic process] which results in increased abundance of Urea, in Serum (PMID 30240548)
- Quercetin inhibits the reaction [[[Vehicle Emissions results in increased abundance of Particulate Matter] which results in decreased urate metabolic process] which results in increased abundance of Urea], in Blood (PMID 34751495)
- Resveratrol inhibits the reaction [[Streptozocin results in decreased urate metabolic process] which results in increased abundance of Urea], in Blood (PMID 24413998)
- Resveratrol inhibits the reaction [[Streptozocin results in decreased urate metabolic process] which results in increased abundance of Urea], in Serum (PMID 22733486)
- [Rotenone results in decreased urate metabolic process] which results in increased abundance of Urea, in Blood (PMID 28374803)
- RSVA314 inhibits the reaction [[[Oxygen deficiency co-treated with Blood Glucose deficiency] results in decreased urate metabolic process] which results in increased abundance of Urea], in Serum (PMID 25214260)
- RSVA405 inhibits the reaction [[[Oxygen deficiency co-treated with Blood Glucose deficiency] results in decreased urate metabolic process] which results in increased abundance of Urea], in Serum (PMID 25214260)
- [sodium arsenate results in decreased urate metabolic process] which results in increased abundance of Urea, in Serum (PMID 24562057)
- [sodium chlorate results in decreased urate metabolic process] which results in increased abundance of Urea, in Plasma (PMID 30144278)
- [Streptozocin results in decreased urate metabolic process] which results in increased abundance of Urea, in Blood (PMID 24413998)
- [Streptozocin results in decreased urate metabolic process] which results in increased abundance of Urea, in Serum (PMID 22733486)
- [triptolide results in decreased urate metabolic process] which results in increased abundance of Urea, in Serum (PMID 32519852)
- [Valproic Acid results in decreased urate metabolic process] which results in increased abundance of Urea, in Serum (PMID 29968957)
- [[Vehicle Emissions results in increased abundance of Particulate Matter] which results in decreased urate metabolic process] which results in increased abundance of Urea, in Blood (PMID 34751495)
- [[Cadmium Chloride results in increased abundance of Cadmium] which affects urea cycle] which results in increased abundance of Urea, in Serum (PMID 31639282)
- Curcumin inhibits the reaction [[decamethrin affects urea cycle] which results in increased abundance of Urea], in Serum (PMID 31454128)
- [decamethrin affects urea cycle] which results in increased abundance of Urea, in Serum (PMID 31454128)
- [Doxorubicin affects urea cycle] which results in increased abundance of Urea, in Serum (PMID 31830546)
- Fatty Acids, Omega-3 inhibits the reaction [[[[nickel chloride results in increased abundance of Nickel] co-treated with [Cadmium Chloride results in increased abundance of Cadmium]] affects urea cycle] which results in increased abundance of Urea], in Serum (PMID 31639282)
- [lead acetate results in increased urea cycle] which results in increased abundance of Urea, in Serum (PMID 30980911)
- [[[nickel chloride results in increased abundance of Nickel] co-treated with [Cadmium Chloride results in increased abundance of Cadmium]] affects urea cycle] which results in increased abundance of Urea, in Serum (PMID 31639282)
- [[nickel chloride results in increased abundance of Nickel] which affects urea cycle] which results in increased abundance of Urea, in Serum (PMID 31639282)
- [Sitagliptin Phosphate co-treated with Curcumin] inhibits the reaction [[decamethrin affects urea cycle] which results in increased abundance of Urea], in Serum (PMID 31454128)
- Sitagliptin Phosphate inhibits the reaction [[decamethrin affects urea cycle] which results in increased abundance of Urea], in Serum (PMID 31454128)
- sodium bisulfide inhibits the reaction [[lead acetate results in increased urea cycle] which results in increased abundance of Urea], in Serum (PMID 30980911)
- sodium boranocarbonate inhibits the reaction [[lead acetate results in increased urea cycle] which results in increased abundance of Urea], in Serum (PMID 30980911)
- 18alpha-glycyrrhetinic acid inhibits the reaction [[bisphenol A affects urea metabolic process] which results in increased abundance of Urea], in Serum (PMID 39722417)
- 5,7,3',4'-tetramethylluteolin inhibits the reaction [[Methotrexate affects urea metabolic process] which results in increased abundance of Urea], in Serum (PMID 33530773)
- 5-aminoisoquinoline inhibits the reaction [[Cisplatin affects urea metabolic process] which results in increased abundance of Urea], in Plasma (PMID 29599129)
- [6-hydroxy-5-((p- sulfophenyl)azo)-2-naphthalenesulfonic acid disodium salt affects urea metabolic process] which results in increased abundance of Urea, in Serum (PMID 30280050)
- 7-hydroxycoumarin inhibits the reaction [[Glycerol affects urea metabolic process] which results in increased abundance of Urea], in Serum (PMID 34409680)
- [9,10-Dimethyl-1,2-benzanthracene affects urea metabolic process] which results in increased abundance of Urea, in Plasma (PMID 32623939)
- [Acetaminophen affects urea metabolic process] which results in increased abundance of Urea, in Serum (PMID 31777137)
- [Acrylamide affects urea metabolic process] which results in increased abundance of Urea, in Serum (PMID 38348719)
- [Aflatoxin B1 affects urea metabolic process] which results in increased abundance of Urea, in Body Regions (PMID 32418920)
- [Aflatoxin B1 affects urea metabolic process] which results in increased abundance of Urea, in Serum (PMID 35608386)
- [Alanine affects urea metabolic process] which results in increased abundance of Urea, in Liver (PMID 33775737, 37217012)
- [Allura Red AC Dye affects urea metabolic process] which results in increased abundance of Urea, in Serum (PMID 30280050)
- [Aluminum Chloride results in increased urea metabolic process] which results in increased abundance of Urea, in Serum (PMID 35526705)
- [anethole affects urea metabolic process] which results in increased abundance of Urea, in Serum (PMID 22317828)
- argan oil inhibits the reaction [[Hydrogen Peroxide affects urea metabolic process] which results in increased abundance of Urea], in Blood (PMID 29463041)
- [Arsenic Trioxide affects urea metabolic process] which results in increased abundance of Urea, in Serum (PMID 37689273)
- [Arsenic Trioxide co-treated with Curcumin] inhibits the reaction [[Cisplatin affects urea metabolic process] which results in increased abundance of Urea], in Urine (PMID 31612257)
- [Arsenic Trioxide co-treated with Curcumin] inhibits the reaction [[Cisplatin affects urea metabolic process] which results in increased abundance of Urea], in Serum (PMID 31612257)
- Arsenic Trioxide inhibits the reaction [[Cisplatin affects urea metabolic process] which results in increased abundance of Urea], in Serum (PMID 31612257)
- Arsenic Trioxide inhibits the reaction [[Cisplatin affects urea metabolic process] which results in increased abundance of Urea], in Urine (PMID 31612257)
- [Atrazine affects urea metabolic process] which results in increased abundance of Urea, in Serum (PMID 34600026)
- [azo rubin S affects urea metabolic process] which results in increased abundance of Urea, in Serum (PMID 22317828)
- [[azo rubin S co-treated with anethole] affects urea metabolic process] which results in increased abundance of Urea, in Serum (PMID 22317828)
- Azure A inhibits the reaction [[Alanine affects urea metabolic process] which results in increased abundance of Urea], in Liver (PMID 33775737)
- bergenin inhibits the reaction [[Cadmium affects urea metabolic process] which results in increased abundance of Urea], in Blood (PMID 37949422)
